(2E)-4-hydroxy-5-methyl-2-propylidene-3(2H)-furanone (cpd22601) in ModelSEED biochemistry

formula C8H10O3, charge 0, mass 154.0; SMILES CC/C=C1/OC(C)=C(O)C1=O; InChIKey JPLUXSIYIQGVTD-GQCTYLIASA-N

Synonyms: HMPDF

MetaCyc CPD-10207

Formed in:
- H+ + Propanal + 4-hydroxy-5-methyl-3-2H-furanone => H2O + (2E)-4-hydroxy-5-methyl-2-propylidene-3(2H)-furanone (rxn25666)
Consumed in:
- NADPH + (2E)-4-hydroxy-5-methyl-2-propylidene-3(2H)-furanone <=> NADP + 4-hydroxy-5-methyl-2-propyl-3(2H)-furanone (rxn25672)